Olamufloxacin mesilate (JAN)
KEGG drug D09840

Properties
* Formula: C20H23FN4O3. CH4SO3
* Exact mass: 482.1635
* Mol weight: 482.53

Efficacy
* Antibacterial, Nucleic acid biosynthesis inhibitor

Targets
* DNA gyrase

Class
* Antibacterial
* DG01550  Quinolone
* DG01549  Fluoroquinolone

Classification
* Drug groups > Antibacterial > DG01550  Quinolone > DG01549  Fluoroquinolone
* Antimicrobials > Antibacterials > Nucleic acid synthesis inhibitor > Fluoroquinolone

Comment
* Fluoroquinolones

Cross-references
* PubChem: 124490579
* LigandBox: D09840
